Delayed Dark Adaptation in 11-cis-Retinol Dehydrogenase-deficient Mice
Delayed Dark Adaptation in 11-cis-Retinol Dehydrogenase-deficient Mice. Tom S. Kim, et al. J Biol Chem. ;280(10):8694-8704. PMC1351245, F1

The retinoid cycle reactions were reviewed recently (). In the ROS, light causes the isomerization (reaction a) of the rhodopsin chromophore, 11-cis-retinylidene (), to all-trans-retinylidene. All-trans-retinal () is hydrolyzed and then reduced (reaction b) in the reaction catalyzed by all-trans-retinal-specific RDH(s). All-trans-retinol () diffuses to RPE where it is esterified by LRAT (reaction c) to all-trans-retinyl esters (). All-trans-retinyl esters can be hydrolyzed by a yet unidentified retinyl hydrolase (reaction d) generating all-trans-retinol. Next, the pathway branches and all-trans-retinol, or its derivative, is isomerized to 11-cis-retinol () in a reaction that involves an abundant RPE protein, termed RPE65 (poorly defined reaction d). 11-cis-retinol is then oxidized by 11-cis-RDH (RDH5, RDH11) and other dehydrogenases () to 11-cis-retinal () (reaction e) to complete the cycle. In the dark, under conditions of low 11-cis-retinal utilization, 11-cis-retinol can also be esterified by LRAT to form 11-cis-retinyl esters () (reaction g). With chromophore depletion, hydrolysis of 11-cis-retinyl esters by retinyl ester hydrolase (REH) occurs (reaction h) (). 11-cis-retinal diffuses across the extracellular space (reaction f), is taken up by the outer segment, and recombines with aporhodopsin to regenerate rhodopsin.

Candidate Homo sapiens genes, from OCR of the figure and alias matching: RDH11, RDH5, RPE
